pentabrominated diphenyl ether 100
Rattus norvegicus, Comparative Toxicogenomics Database, MeSH C517827

Interactions in context:
- pentabrominated diphenyl ether 100 binds to and results in decreased activity of AHR protein (PMID 16601080)
- pentabrominated diphenyl ether 100 inhibits the reaction [Tetrachlorodibenzodioxin results in increased activity of AHR protein] (PMID 16601081)
- pentabrominated diphenyl ether 100 inhibits the reaction [Metribolone binds to AR protein] (PMID 16005038)
- pentabrominated diphenyl ether 100 inhibits the reaction [Tetrachlorodibenzodioxin results in increased activity of CYP1A1 protein] (PMID 16601081)

Effects on cell and tissue processes:
- [[tribromodiphenyl ether 28 co-treated with 2,2',4,4'-tetrabromodiphenyl ether co-treated with 2,2',4,4',5-brominated diphenyl ether co-treated with pentabrominated diphenyl ether 100 co-treated with hexabrominated diphenyl ether 153 co-treated with hexabromodiphenyl ether 154 co-treated with decabromobiphenyl ether] affects regulation of thyroid hormone generation] which results in decreased abundance of Thyroxine, in Placenta (PMID 39626304)
- [[tribromodiphenyl ether 28 co-treated with 2,2',4,4'-tetrabromodiphenyl ether co-treated with 2,2',4,4',5-brominated diphenyl ether co-treated with pentabrominated diphenyl ether 100 co-treated with hexabrominated diphenyl ether 153 co-treated with hexabromodiphenyl ether 154 co-treated with decabromobiphenyl ether] affects regulation of thyroid hormone generation] which results in decreased abundance of Triiodothyronine, in Placenta (PMID 39626304)
